L-Lyxulose (cpd00261) in ModelSEED biochemistry

formula C5H10O5, charge 0, mass 150.0; SMILES OCC1(O)OC[C@H](O)[C@H]1O; InChIKey LQXVFWRQNMEDEE-PYHARJCCSA-N

Synonyms: keto-L-xylulose; L-Xul; L-Xylulose; L-threo-Pentulose; L-threo-pent-2-ulose; L-xylulofuranose; L-xylulose

KEGG C00312; MetaCyc CPD-24964, L-XYLULOSE, L-Xylulofuranose; ChEBI 17399; BiGG xylu__L

Formed in:
- NAD + L-Lyxitol <=> NADH + H+ + L-Lyxulose (rxn01391, EC 1.1.1.12)
- NADP + Xylitol <=> NADPH + H+ + L-Lyxulose (rxn01392, EC 1.1.1.10)
- H+ + 3-Dehydro-L-gulonate => CO2 + L-Lyxulose (rxn01393, EC 4.1.1.34)
- NAD + Xylitol <=> NADH + H+ + L-Lyxulose (rxn04064, EC 1.1.1.15)
- H+ [outside] + L-Lyxulose [outside] <=> H+ [inside] + L-Lyxulose [inside] (rxn09386)
- L-Lyxulose [inside] <=> L-Lyxulose [outside] (rxn09387)
- H2O [inside] + ATP [inside] + L-Lyxulose [outside] => ADP [inside] + Phosphate [inside] + H+ [inside] + L-Lyxulose [inside] (rxn18467, EC 3.6.3.17)
- beta-L-lyxopyranose <=> L-Lyxulose (rxn20066, EC 5.1.3.-)
- aldehydo-L-lyxose <=> L-Lyxulose (rxn49811)
- L-Ribulose <=> L-Lyxulose (rxn53462)
Consumed in:
- ATP + L-Lyxulose <=> ADP + H+ + L-Xylulose 5-phosphate (rxn01389, EC 2.7.1.53)
- ATP + L-Lyxulose <=> ADP + H+ + L-Xylulose 1-phosphate (rxn01390, EC 2.7.1.5)
- L-Lyxulose <=> L-Lyxose (rxn01394, EC 5.3.1.-)